purine nucleotides degradation II (aerobic) (PWY-6353)

Organism: Pseudomonas aeruginosa PAO1
Source: PAMDB

Proteins:
adenine deaminase (PA0148); Guanine deaminase (guaD, PA1521); probable guanine deaminase (PA0134); Inosine-5'-monophosphate dehydrogenase (guaB, PA3770); Multifunctional protein surE (surE, PA3625); Xanthine dehydrogenase molybdenum-binding subunit (xdhA, PA1524); Xanthine dehydrogenase FAD-binding subunit (xdhB, PA1523)

Metabolites:
xanthosine; IMP; XMP; GMP; guanosine; guanine; AMP; NAD+; xanthine; urate; NADH; adenosine; H2O; H+; ammonium; phosphate; inosine; hypoxanthine; alpha-D-ribose-1-phosphate

Reactions of these enzymes among the pathway's metabolites:
1. adenosine + H+ + H2O => ammonium + inosine; enzyme: adenine deaminase (PA0148)